Organism: Escherichia coli K-12
Assembly: Heterodecamer

Components:
magnesium(2+) (CHEBI:18420), 1 copy
zinc(2+) (CHEBI:29105), 2 copies
N (Antitermination protein N, UniProt P03045), 1 copy
nusB (Transcription antitermination protein NusB, UniProt P0A780), 1 copy
rpsJ (Small ribosomal subunit protein uS10, UniProt P0A7R5), 1 copy
rpoA (DNA-directed RNA polymerase subunit alpha, UniProt P0A7Z4), 2 copies
rpoZ (DNA-directed RNA polymerase subunit omega, UniProt P0A800), 1 copy
rpoC (DNA-directed RNA polymerase subunit beta', UniProt P0A8T7), 1 copy
rpoB (DNA-directed RNA polymerase subunit beta, UniProt P0A8V2), 1 copy
nusA (Transcription termination/antitermination protein NusA, UniProt P0AFF6), 1 copy
nusG (Transcription termination/antitermination protein NusG, UniProt P0AFG0), 1 copy

PDB structures: 3d3c, 2KVQ, 6FLQ, 3d3b, 3IMQ, 6C6U, 5ms0
EMDB maps: EMD-7351, EMD-4275, EMD-0043, EMD-3561
Evidence: physical interaction evidence used in manual assertion (ECO:0000353); wwpdb:6gov
References: PMID 26132790, PMID 29887376, PMID 28452979

Complex: lambdaN-dependent processive transcription antitermination complex
Complex Portal accession: CPX-5780

Enables lambdoid phages to switch from immediate-early to delayed-early gene expression during lytic growth, allowing the RNA polymerase (RNAP) enzyme to read through intrinsic and rho-dependent terminators. The lambdaN protein binds and reorganizes RNAP components, and repositions nusA on RNAP, thereby redirecting nascent RNA and sequestering the upstream branch of a terminator hairpin. Formation of this complex may also hinder RNA engagement of termination factor rho (P0AG30) and/or obstruct rho translocation on the transcript.

Properties: lambdaN is an intrinsically disordered protein which can act as a multi-protein/RNA interaction hub. lambdaN actis in concert with nut site RNA to arrange nusA, nusB and nusE into a triangular complex. This complex docks via the nusA N-terminal domain and the lambdaN C-terminus next to the RNA exit channel on RNA polymerase.

Gene Ontology: DNA-directed 5'-3' RNA polymerase activity (GO:0003899); RNA binding (GO:0003723); regulation of DNA-templated transcription, elongation (GO:0032784); transcription antitermination factor activity, DNA binding (GO:0001073); transcription antitermination (GO:0031564); transcription antitermination factor activity, RNA binding (GO:0001072)